LIPA (Homo sapiens): relations recorded in KEGG
The pairs below are inferred automatically from reactions and complexes. Any citations are for those, not for the pair itself.

LIPA catalyses a step that precedes the step catalysed by ACER3; ALDH3A1; ALDH3A2; ASAH1; CH25H; CYP11A1; CYP27A1; CYP46A1; CYP4A22; CYP7A1; MGLL; MOGAT3; PNLIPRP2; STS; SULT2A1; SULT2B1.